CDP-diacylglycerol biosynthesis in Yersinia pseudotuberculosis serotype O:3 (strain YPIII)

Class: Phospholipid metabolism

Sub-pathway: CDP-diacylglycerol from sn-glycerol 3-phosphate
Step 1 of 3: Glycerol-3-phosphate acyltransferase, gene plsB (YPK_3862), UniProt B1JNE5, EC 2.3.1.15
  sn-glycerol 3-phosphate + an acyl-CoA = a 1-acyl-sn-glycero-3-phosphate + CoA [RHEA:15325]
  Location: Cell inner membrane; Peripheral membrane protein; Cytoplasmic side
  Evidence for the pathway: by sequence model
